Organism: Homo sapiens
EC: 3.1.1.89
Specific function: Demethylates proteins that have been reversibly carboxymethylated. Demethylates PPP2CB (in vitro) and PPP2CA. Binding to PPP2CA displaces the manganese ion and inactivates the enzyme.

Reactions
[Phosphatase 2A protein]-leucine methyl ester + Water = [phosphatase 2A protein]-leucine + Methanol (experimental data)

Associated metabolites
Water; Methanol

Gene Ontology
Biological process: protein demethylation
Molecular function: carboxylesterase activity; protein C-terminal methylesterase activity; protein phosphatase 2A binding; protein phosphatase inhibitor activity; protein phosphatase type 2A regulator activity

Protein: Protein phosphatase methylesterase 1 (gene PPME1, UniProt Q9Y570, HMDBP11895, locus 11q13.4); also called PME-1